MNXR167190: 3-O-phospho-polymannosyl GlcNAc-diphospho-ditrans,octacis-undecaprenol 3-phospho-methyltransferase

Reaction: 3-O-phospho-alpha-D-Man-(1->2)-alpha-D-Man-(1->2)-[alpha-D-Man-(1->3)-alpha-D-Man-(1->3)-alpha-D-Man-(1->2)-alpha-D-Man-(1->2)](n)-alpha-D-Man-(1->3)-alpha-D-Man-(1->3)-alpha-D-Man-(1->3)-alpha-D-GlcNAc-di-trans,octa-cis-undecaprenyl diphosphate + S-adenosyl-L-methionine = 3-O-methylphospho-alpha-D-Man-(1->2)-alpha-D-Man-(1->2)-[alpha-D-Man-(1->3)-alpha-D-Man-(1->3)-alpha-D-Man-(1->2)-alpha-D-Man-(1->2)](n)-alpha-D-Man-(1->3)-alpha-D-Man-(1->3)-alpha-D-Man-(1->3)-alpha-D-GlcNAc-di-trans,octa-cis-undecaprenyl diphosphate + S-adenosyl-L-homocysteine
Not balanced or not checked.
Compounds:
- 3-O-phospho-alpha-D-Man-(1->2)-alpha-D-Man-(1->2)-[alpha-D-Man-(1->3)-alpha-D-Man-(1->3)-alpha-D-Man-(1->2)-alpha-D-Man-(1->2)](n)-alpha-D-Man-(1->3)-alpha-D-Man-(1->3)-alpha-D-Man-(1->3)-alpha-D-GlcNAc-di-trans,octa-cis-undecaprenyl diphosphate (MNXM1088971; rheaP:9559)
- S-adenosyl-L-methionine (MNXM1363767; chebi:59789), C15H23N6O5S, charge 1, SMILES C[S+](CC[C@H]([NH3+])C(=O)[O-])C[C@H]1O[C@@H](N2C=NC3=C2N=CN=C3N)[C@H](O)[C@@H]1O
- 3-O-methylphospho-alpha-D-Man-(1->2)-alpha-D-Man-(1->2)-[alpha-D-Man-(1->3)-alpha-D-Man-(1->3)-alpha-D-Man-(1->2)-alpha-D-Man-(1->2)](n)-alpha-D-Man-(1->3)-alpha-D-Man-(1->3)-alpha-D-Man-(1->3)-alpha-D-GlcNAc-di-trans,octa-cis-undecaprenyl diphosphate (MNXM1088972; rheaP:9560)
- S-adenosyl-L-homocysteine (MNXM1102167; chebi:57856), C14H20N6O5S, charge 0, SMILES NC1=NC=NC2=C1N=CN2[C@@H]1O[C@H](CSCC[C@H]([NH3+])C(=O)[O-])[C@@H](O)[C@H]1O
EC numbers: 2.1.1.294 (3-O-phospho-polymannosyl GlcNAc-diphospho-ditrans,octacis-undecaprenol 3-phospho-methyltransferase)

The same reaction in each source database:
- Rhea 36639: 3-O-phospho-alpha-D-Man-(1->2)-alpha-D-Man-(1->2)-[alpha-D-Man-(1->3)-alpha-D-Man-(1->3)-alpha-D-Man-(1->2)-alpha-D-Man-(1->2)](n)-alpha-D-Man-(1->3)-alpha-D-Man-(1->3)-alpha-D-Man-(1->3)-alpha-D-GlcNAc-di-trans,octa-cis-undecaprenyl diphosphate + S-adenosyl-L-methionine = 3-O-methylphospho-alpha-D-Man-(1->2)-alpha-D-Man-(1->2)-[alpha-D-Man-(1->3)-alpha-D-Man-(1->3)-alpha-D-Man-(1->2)-alpha-D-Man-(1->2)](n)-alpha-D-Man-(1->3)-alpha-D-Man-(1->3)-alpha-D-Man-(1->3)-alpha-D-GlcNAc-di-trans,octa-cis-undecaprenyl diphosphate + S-adenosyl-L-homocysteine
